Pathway figure: Sialylation-mediated glia-neuron coupling in the Drosophila nervous system
Paper: Sialylation in the nervous system: Functions and mechanisms. Kate Koles, et al. J Biol Chem. 2026 Apr;302(4). PMC13010963, F4
Candidate Drosophila melanogaster genes, from OCR of the figure and alias matching: NANS, Csas, cmp

Caption: Sialylation-mediated glia-neuron coupling in the Drosophila nervous system. Sialic acid and CMP-Sia are produced by NANS and CSAS, respectively, in glial cells, while the sialyltransferase (DSiaT) is expressed in neurons. This bipartite arrangement of the sialylation pathway enables glia-mediated control of neural sialylation, which regulates neuronal excitability, NaV channel (Para) maintenance, and stress responses. Modified from (144)
